MNXR169460: reaction in the MetaNetX namespace

Reaction: (13S)-hydroperoxy-(9Z,11E)-octadecadienoate = 11-hydroxy-(12S,13S)-epoxy-(9Z)-octadecenoate
Mass and charge balanced.
Compounds:
- (13S)-hydroperoxy-(9Z,11E)-octadecadienoate (MNXM1104179; chebi:57466), C18H31O4, charge -1, SMILES CCCCC[C@@H](/C=C/C=C\CCCCCCCC(=O)[O-])OO
- 11-hydroxy-(12S,13S)-epoxy-(9Z)-octadecenoate (MNXM163100; chebi:132064), C18H31O4, charge -1, SMILES CCCCC[C@@H]1O[C@H]1C(O)/C=C\CCCCCCCC(=O)[O-]

The same reaction in each source database:
- Rhea 50212: (13S)-hydroperoxy-(9Z,11E)-octadecadienoate = 11-hydroxy-(12S,13S)-epoxy-(9Z)-octadecenoate
